# WDHD1 (WD repeat and HMG-box DNA binding protein 1)

Organism: Homo sapiens
Source: PhosphoSitePlus regulatory sites

Modified sites with a known effect (1):
- T826 phosphorylation: KAAELTAtQVEEEEE | function: molecular association, regulation; intracellular localization; protein conformation; phosphorylation; enzymatic activity, induced | process: carcinogenesis, induced; DNA repair, induced | protein binding: FANCM (induced); FAAP24 (induced); claspin (induced) | other binding: DNA (induced) | PMID 26082189; 35867033

Protein type: DNA-binding
UniProt: O75717
